Automatic matches of the figure's words to Homo sapiens gene names (unchecked): RELA, SYT1, GORASP1, WNK1, CD40, ARHGEF7, ASCC1, H3P40, CHUK, IKBKB, IKBKG, IKBKE, TBK1, NFKBIA

Caption: Natural compounds act on the key nodes of the NF-κB signaling pathway.
Paper: Inhibition and potential treatment of colorectal cancer by natural compounds via various signaling pathways. Mingchuan Wang, et al. Front Oncol. 2022;12:956793. PMC9496650, F1
Pathway figure: Inhibition and potential treatment of colorectal cancer by natural compounds via various signaling pathways
